Automatic matches of the figure's words to Homo sapiens gene names (unchecked): HPT, TRH, JAK2, GATA2, STAT3, 108348018, TSHB

Caption: In the TRH neuron of the hypothalamic PVN (top) and thyrotroph of anterior pituitary lobe (bottom), TRβ2 associates with the Zn-finger region of GATA2 via protein-protein interactions, resulting in the T3-dependent interference of GATA2-dependent transactivation (tethering mechanism). The prepro-TRH gene is activated by multiple transcription factors stimulated by cognate cell membrane receptor signals (see main text), resulting in the fine-tuning of the set point of H-P-T axis. Broken lines indicate the signaling pathway via cell-membrane receptors/protein kinases. Although site 4 is dispensable for the T3-dependent negative regulation of the preproTRH gene, it may have physiological relevance at least in CV1 cells. In TRH neuron of the PVN, mature TRH (pyro-Glu-His-Pro-NH2) is synthesized via multiple processing steps. In thyrotrophs, liganded TRH receptor stimulates the TSHβ and CGA gene expression and TSH secretion via the PKC pathway. In the TSHβ gene, Pit1 protects the transactivation function of GATA2 from the inhibitory effect by suppressor region-binding protein (SRBP) []. PKC, protein kinase C. JAK2, Janus kinase 2. PKA, protein kinase A. CA, catecholamine. αMSH, α-melanocyte stimulating hormone. GRE, glucocorticoid-responsive element. AP-1, AP-1 binding site. CRE, c-AMP-responsive element. TRH-R, TRH receptor. α, CGA. β, TSHβ. nTRE, the reported negative T3 responsive element in the TSHβ gene.
Paper: G ATA2 mediates the negative regulation of the prepro-thyrotropin-releasing hormone gene by liganded T3 receptor β2 in the rat hypothalamic paraventricular nucleus. Go Kuroda, et al. PLoS One. 2020;15(11):e0242380. PMC7671546, F8
Pathway figure: G ATA2 mediates the negative regulation of the prepro-thyrotropin-releasing hormone gene by liganded T3 receptor B2 in the rat hypothalamic paraventricular nucleus
